Reaction: O2 + L-Adrenaline <-> H2O2 + L-Adrenalinequinone (SABIO-RK)

Bos taurus: monophenol monooxygenase (EC 1.14.18.1).
  - L-Adrenaline + O2 => H2O2 + L-Adrenalinequinone; rate law Michaelis-Menten; pH 7.2, 20 °C; kcat/Km(L-Adrenaline) 0.0619 M^-1 s^-1, Km(L-Adrenaline) 2.39e-05 M, concentration(unknown compound) 1.04e-05 M, kcat 1.48e-06 s^-1